EC 2.3.1.54, formate C-acetyltransferase (SABIO-RK enzyme)
Other names: acetyl-CoA:formate C-acetyltransferase; pyruvate formate-lyase; pyruvic formate-lyase; formate acetyltransferase
Class: Transferases > Acyltransferases > Acyltransferases

Reactions measured:
- Acetyl-CoA + Formate <-> Pyruvate + Coenzyme A